Curated chemical-gene interactions, Comparative Toxicogenomics Database (part 1 of 14)
Organism: Homo sapiens

The compound results in increased expression of mRNA:
- A4GALT, ABCA5, ABCB6, ABCC10, ABHD2, ABLIM3, ABRACL, ACBD6, ACER3, ADAMTS9, ADAP1, ADCY9, ADM, ADRA1D, AFDN-DT, AGPAT2, AGPAT3, AGXT, AIFM2, AJUBA, AKAP12, AKR1B10, AKR1C4, ALDH1A1, AMBP, AMPD3, ANKRD12, ANKRD13C, ANKRD13C-DT, ANO10, ANXA11, ANXA4, AP1G2, APBB2, APOBEC3G, APOC2, APOE, APOL1, ARMC9, ARPC1B, ARSG, ASPHD1, ATOH8, ATP11A, ATP1A2, ATP2A2, ATP6V0D1, ATP6V0E1, ATP6V0E2, AZGP1, B2M, BICC1, BIK, BIRC3, BLVRB, BMF, BOK, BST2, C19orf12, C1RL, C1S, C2, C20orf204, C5AR1, C5AR2, C8G, C8orf58, CAPG, CAPN1, CARD10, CASQ2, CAVIN2, CAVIN3, CCDC198, CCDC9B, CCL20, CCNJL, CCR6, CCR7, CD109, CD47, CD7, CDA, CDC14B, CDC42EP5, CDH12, CDH17, CDK2AP2, CDK5RAP2, CDX2, CEBPD, CEMIP, CEP19, CHI3L1, CHST9, CIB1, CIDEB, CLDN6, CLIC3, CLMP, CMTM3, COL13A1, COL1A1, COMP, CORO1B, CPNE2, CREB3L3, CRIP1, CRIP2, CSRP1, CTNNA1, CTSA, CTSC, CTSS, CUEDC1, CXCL2, CYB561A3, CYB5R2, CYB5R3, CYBC1, CYGB, CYP24A1, CYP2B6, CYP2C19, CYP39A1, CYP3A5, CYP3A7, CYP4V2, CYSTM1, CYTH1, DAAM2, DEGS1, DEPTOR, DGKA, DHRS7, DIPK1B, DLG1, DLK2, DLX1, DMKN, DNAH5, DNAJB1, DNAJC22, DNASE1L1, DOK4, DPP4, DSTN, DTNA, DUSP9, DYNLT1 (PMID 20106945)
- EEF1A2, EGR2, EHD4, EID3, ELF1, ELOVL1, EMP3, EPB41L4B, EPDR1, EPS8, EPS8L2, EPS8L3, ERCC6, ESF1, EVA1B, EVPL, EXOC7, FAH, FAM110B, FAM171A1, FAM20A, FAM216A, FAM241A, FAM89A, FBXL21P, FBXO2, FBXO25, FGB, FHOD3, FMOD, FSTL3, FUT6, FXYD2, GABARAPL1, GAD1, GADD45B, GAL3ST1, GALM, GALNS, GALNT10, GALNT2, GALNT6, GATA6, GBP2, GBP3, GCKR, GCNT3, GCOM1, GDA, GLA, GLS, GLYCTK, GNAI1, GON7, GPAT3, GPER1, GPR146, GRK5, GSTM4, H1-2, H1-6, H2AC8, H2BC8, H2BC9, H3C4, H4C8, HADH, HAMP, HBEGF, HCP5, HHAT, HK2, HLA-B, HLA-E, HMG20B, HMOX1, HNF1B, HPSE, HSD17B2, HSDL2, HSPA12A, HSPA1A, ICOSLG, IDH2, IER3, IER5L, IFI27L2, IFI30, IFI6, IFNLR1, IFT25, IFT70B, IL10RB, IL11, IL32, IRF2BPL, ITGAL, JUNB, JUND, JUP, KANK2, KCNK5, KCTD1, KIZ, KLF6, KLKB1, KRT37, KRTAP3-1, LACC1, LAMB2, LCN10, LCN12, LEPR, LGALS1, LIM2, LIN7A, LIPH, LITAF, LONRF2, LOXL2, LOXL3, LPGAT1, LRP10, LRP11, LRP5L, LRRC25, LRRN4, LUM, LURAP1L, LYN, MAOB, MAPT, MATCAP2, MB, MB21D2, MBP, MCM2, MEF2A, MELK, MFSD6, MGST1, MIA2, MIR22HG, MISP, MLPH, MOAP1, MOCOS, MOGAT3, MR1, MRAS (PMID 20106945)
- MTARC2, MTTP, MUC13, MVP, MXRA8, MYADM, MYC, NAGK, NBL1, NCF2, NCKAP5, NDRG4, NDUFV1, NEU4, NEURL2, NFE2L2, NHERF2, NKAIN1, NKD2, NLRC5, NOTUM, NPEPPS, NPM2, NPNT, NPTX2, NQO2, NR5A2, NRP1, NT5DC2, NTN4, NUDT18, NUPR1, OAS1, OAS2, OAS3, OPN3, OPTN, ORMDL2, OSBPL10, OSGIN1, OTOR, OTUB2, PARP14, PC, PDCD4, PDP1, PFKL, PFKP, PGBD3, PHLDB2, PIEZO2, PIM1, PINK1, PITPNM1, PLA2G12B, PLA2G2A, PLAAT3, PLAU, POLD4, POR, PPCDC, PPIC, PPIL6, PPP1R16A, PRAG1, PRAP1, PRKAR2B, PROCR, PRR15, PRSS23, PRXL2A, PRXL2C, PSMB10, PSMB8, PTGR1, PTPRE, PTPRM, PXDC1, PYCARD, QSOX1, RABAC1, RALB, RAMP1, RAP1GAP, RESF1, RETSAT, RGL1, RGMB, RGS10, RGS20, RHBDD2, RHOC, RIN2, RIPK4, RND3, ROBO1, ROR1, RPPH1, RRAS, RRM2, RSPH1, RTL8C, S100A11, SAMD4A, SDK1, SEC14L1, SEC14L4, SEL1L3, SEMA3G, SEPHS2, SERGEF, SERINC2, SERPINA3, SERPINB6, SERPIND1, SERPING1, SEZ6L2, SFXN3, SH2B3, SH3BGRL3, SH3BP4, SH3RF1, SHANK2, SIPA1, SIRT7, SKAP2, SLC16A10, SLC19A2, SLC20A2, SLC25A20, SLC25A24, SLC25A30, SLC2A11, SLC2A8, SLC37A2, SLC39A10, SLC39A4, SLC3A1, SLC41A2, SLC44A1, SLC44A3, SLC47A2, SLC66A3, SLC6A11, SLC9A9, SLCO2A1, SMAD7, SMAP2, SMIM11, SNAI2 (PMID 20106945)
- SOX4, SPATA20, SPP1, SPRED1, SPSB1, SQOR, SRC, SRXN1, SS18, SSBP2, STAP2, STAT6, STBD1, STIM2, STK17B, STX18, STX4, STXBP2, SULT1A2, SUSD1, SYNGR3, SYT12, TAB3, TAC1, TANGO2, TAT, TAX1BP3, TBC1D8, TBX10, TC2N, TCIRG1, TENT5C, TFF1, TGFB1I1, TLE1, TMBIM6, TMCC1, TMEM123, TMEM138, TMEM139, TMEM140, TMEM154, TMEM156, TMEM37, TMEM41A, TNFRSF11A, TNFRSF12A, TNFRSF14, TNFSF14, TOB2, TP53I3, TPBG, TPRA1, TRADD, TRIM15, TRIM21, TRPM4, TRPV2, TRPV4, TSKU, TSPAN8, TTC39C, TTYH3, TUBA1A, TUBB2A, TUBB3, TUFT1, TXNIP, UBALD2, UBASH3B, UBD, UBE2C, UCP2, VAMP8, VAT1, VDR, VIL1, VRK3, VWA1, VWCE, WASHC4, WBP1L, WDSUB1, WNT11, WNT6, YPEL5, ZBTB1, ZBTB4, ZCCHC2, ZFP36, ZIC2, ZMIZ1, ZNF185, ZNF395, ZNF423, ZNF608 (PMID 20106945)
- ABCC3, ABCC4, ABCC5, ANG, AOX1, APOD, ASPH, ATP2A3, ATP8A1, ATXN1, BAMBI, BFSP2, BLNK, BPIFA1, C1R, CA12, CACNA1D, CALCR, CD36, CD44, CEACAM5, CLMN, COL5A2, COLEC12, CRISP3, CSTA, CYP2J2, DAB2, DCLK1, DHRS3, DIPK1A, DNMBP, DPEP2, DST, DUSP10, DUSP6, EDC3, EGFR, EGLN3, ELF5, ELK3, ELOVL2, ENTPD1, ERC2, FBP1, FGF13, FHL2, FNDC3B, FRMD4B, FUT9, GALNT12, GALR2, GDF15, GGH, GPX2, HEY1, HLA-G, HNMT, HSPB8, IFI44, IGSF3, IL1R1, IL1RN, KAT2B, KCNE4, KLK6, KRT23, KRT81, LAMC2, LCN2, LGALS3BP, LGALS8, LIMCH1, LINC00312, LMCD1, LRP5, MALL, MCCC1, ME3, MFAP3L, MLLT11, MPPED2, MYO10, MYO1B, N4BP3, NAT1, NBEA, NDRG1, NEDD4L, NT5C2, OTULINL, P4HA2, PADI3, PAM, PCOLCE2, PDLIM5, PDS5B, PELI1, PIK3R3, PLD1, PPARG, PPP1R2, PRPS1, PTGER4, PTPN13, RAB26, RAI14, RFTN1, RHOBTB1, RIGI, RNASE4, RND1, RNF32, RPH3AL, RPS6KA3, S100A6, S100A8, S100A9, S100P, SAMD9, SCNN1A, SELL, SERPINA5, SERPINB5, SLC12A2, SLC16A1, SLC16A4, SLC16A7, SLC1A1, SLC22A4, SLC27A6, SLC6A6, SP110, SPRR1A, SPRR1B, ST3GAL1, ST8SIA4, STARD13, SULF1, SUSD4, TENM4, TES, TFF3, TFPI, TGFBI, THBD, TIAM1, TIMP4, TMPRSS2, TMPRSS4 (PMID 19619570)
- TNFRSF11B, TNFSF10, TNS3, TOX3, TP63, TPD52L1, TPK1, TUBA4A, UGCG, UPK1A, UPK2, UPK3B, VAV3, VTCN1, WNT5A, WSB1, ZNF750 (PMID 19619570)
- ABCA12, AFDN, ALOX15B, ALOXE3, ANXA9, ATP12A, ATP6V0C, ATP6V1B2, ATP6V1E1, ATP6V1G1, BLMH, BMX, BPIFC, CEACAM1, CERS3, CHRNA9, CLDN17, CNFN, COX7B, CRCT1, CST6, CYP4F22, DEGS2, DHRS9, DLX3, DNASE1L2, DSC2, DSG3, EHF, ELMOD1, ELOVL4, EPGN, EPHA2, EPN3, FBRS, GAB1, GBA1, GJB4, GNA14, GRHL1, GRHL3, GSDMA, GSK3A, HAL, HAX1, HR, IL22RA1, KLF4, KLK10, KLK12, KLK13, KLK14, KLK9, KPRP, KRT18, KRT27, KRT31, KRT34, KRT75, KRT78, KRT80, LCE3D, LEF1, LGMN, MACF1, MAOA, MAPK13, MICU1, MMP10, MPZL3, NFKBIZ, NIPAL4, OCLN, OVOL1, PADI1, PAK4, PGLYRP3, PGLYRP4, PKP1, PKP3, PLA2G4D, PLD2, POF1B, PPARD, PPL, PRKCD, PRKCH, PRSS8, PSORS1C2, PTK6, RNASE7, S100A7A, SERPINB13, SGMS2, SH3KBP1, SLC27A4, SLC5A1, SMPD1, SMPD3, SPINK7, SPINT1, SPRR2D, SPRR2E, SPRR2G, SPRR4, SPTLC2, SPTLC3, SSH1, TAOK1, TCHH, TJP1, TMPRSS11D, TRPV3, WFDC12, XDH, ZBTB17 (PMID 23152189)
- ABL2, ACADL, ALLC, ALOX12B, ARHGAP26, BAZ2A, BFSP1, BTF3P11, CACNA1S, CAPZB, CCL25, CD247, CDHR1, CDK2, CHRNA2, CKMT2, CLDN3, COL18A1, CRB1, CRHR1, CRHR2, DCN, DEFA5, DHX34, DRC4, DTX3, DYNC1I1, EFCAB11, ELP1, EMC1, F11R, FAM13C, FAM174C, FGF8, FLT3LG, GABRA5, GABRA6, GAS7, GFRA1, GLUD2, GPR107, GPR135, GTF3C2, GUCY2C, HCRTR1, HLA-DOA, HLA-DRB4, IGHG1, INPP4A, ISL1, ITSN1, KITLG, KLF15, KLHL4, KLK11, KLRA1P, KRTAP1-3, LCOR, LFNG, LIFR, LRRC31, MAGEC2, MAGIX, MAP2K5, MSR1, MST1R, MYL10, NENF, NHERF4, NIPAL2, NKX2-8, NOVA1, NOVA2, NRF1, NUDT7, OR2H1, OTUD3, PAX2, PCDH7, PCOTH, PEG10, PIAS2, PIWIL2, PRAME, PRKAR1B, PROZ, PSD3, PTGDS, PTPN21, RAI2, RUNX1T1, S100B, SCGB2A2, SEMG2, SEPTIN4, SERPINB4, SFTPA2, SLC9D1, SLIT2, SOD3, SPAM1, SPOCK3, SULT1B1, TBKBP1, FASTKD4, TLL2, TMEM184B, TNNT2, TRIO, TSPAN2, UGT2B15, VPREB1, ZNF391 (PMID 21296121)
- ABHD5, ACOT7, ADCY4, ADORA2B, AIF1, ALCAM, ANKRD27, APOM, ARL6IP1, ARMC5, ASB1, AVEN, B4GALT1, BCL2L14, BICD2, BMP4, C11orf24, CBX1, CD9, CDCA5, CFTR, CLCN3, CRYL1, CUL2, DDX56, DEAF1, DNM1L, DOCK7, EIF2S1, ELK1, ELL2, F3, FBL, FHIT, FMR1, GLRX, GNG11, GOT2, GPAA1, GPI, HACD1, HLA-DMA, ID3, IL1A, IRF1, IRX5, ITGB1, JCAD, KANK1, KIAA0930, KMT2C, KRTCAP2, LIPC, MECR, MED16, MMP13, MTCH2, MTMR7, MXD3, NAT2, NBR1, NNAT, NOTCH1, NR1H3, NUCKS1, OCIAD1, OPRK1, PAICS, PAPPA, PCGF1, PILRB, PLAUR, PLD3, POU6F1, PPAN, PPP4R3B, PRDM2, PSMA1, PSTK, PTN, PTP4A3, PTPRA, RAPGEF1, RARRES2, RPIA, RPS27L, SAT1, SAXO4, SCAP, SERPINE2, SERTAD2, SH3BGRL2, SLC12A7, SLC2A1, SLC35F6, SNW1, SSBP1, ST8SIA1, STRADA, SYNPO, TIMP2, TM7SF3, TMEM263, TMEM47, TRAIP, TULP2, TYMS, YAP1, ZIC1 (PMID 19684285)
- ABCG8, ALDH8A1, APH1B, ARHGAP27, BBS12, C11orf52, C19orf33, CAP1, CBR4, CCDC68, CD151, CDS2, CEMIP2, CHN2, CLIP2, CMTM6, CNTNAP1, CPEB4, CPNE8, DAO, DCDC2, DSP, EMILIN3, FABP1, FAM169A, FLRT3, FNBP1L, G6PC1, GMFB, GSDMB, H2BC21, HECTD3, HOGA1, HOXA-AS2, HSD17B11, HTN3, IRS1, KHNYN, KLHL5, LACTB, LDLRAD4, LEAP2, LGALS14, LIPG, LPP, LRG1, LRRFIP1, LRRIQ3, MAF, MAN2B2, MAP1B, MIGA1, MYL5, NUCB1, OLFML3, ORMDL3, PARP9, PCK1, PDLIM2, PHF10, PKDCC, PKN1, PLAC8, PLEKHM1, PNPLA8, PSENEN, PTPRH, PTPRJ, PTPRN2, RAB17, RAB33A, RABGAP1L, RAP2B, RB1CC1, RBM24, SECTM1, SH3YL1, SLC38A4, SMAGP, SPATA2L, SPINK1, STX7, SULT2A1, SUN2, TET2, TMX4, TNFRSF21, TNNI2, TRNP1, TUBB2B, USP44, VSIG10L, WDR47, ZBTB21, ZDHHC23, ZFP36L2, ZNF117 (PMID 21632981)
- DNM3, DNM3OS, DOK3, E2F7, EEF1AKMT3, FBXO32, GPAM, HLA-K, HSPB7, ISM2, KCTD11, KCTD12, LINC00475, LRRC2, MIR100, MIR101-1, MIR106B, MIR126, MIR1307, MIR136, MIR140, MIR141, MIR15A, MIR17, MIR181B2, MIR188, MIR18A, MIR190A, MIR192, MIR193A, MIR19A, MIR20A, MIR27A, MIR29A, MIR29B1, MIR301A, MIR301B, MIR30A, MIR30D, MIR30E, MIR32, MIR330, MIR337, MIR33A, MIR33B, MIR340, MIR34A, MIR34B, MIR34C, MIR3613, MIR362, MIR369, MIR374A, MIR374B, MIR376A2, MIR376C, MIR377, MIR381, MIR411, MIR424, MIR450B, MIR539, MIR542, MIR545, MIR548E, MIR561, MIR590, MIR627, MIR652, MIR708, MIR887, MIR98, MIRLET7F2, MIRLET7G, MT1L, MYH11, NPR3, NUDT6, PAPPA-AS1, PDE4C, PKNOX2, RMDN2, RMDN2-AS1, SERPINA9, SERPINB10, SHISAL1, TKFC, TP53I11, VCAM1, VIPR1-AS1, ZPLD1 (PMID 30096437)
- ACOX1, ACVR2B, ALDH1A3, ALDH3A1, ALDH3A2, AXL, BCL3, BMPR2, CDC25A, CDH1, CDK6, CNOT1, COL4A4, COL6A1, CXCL8, CXCR4, CYP27A1, DOC1, EFNA1, EGR1, ELF3, F2R, FGF2, FLNB, FOS, FOSL1, GABRE, GATA1, GSTM1, HSPA4, HYAL1, IFNGR1, INSIG1, IRF4, KLF5, LAMA3, LAMC1, LHX3, LIF, LIMK1, LRP6, LUC7L2, MAD2L2, MDM4, MEST, MMP1, MMP9, MZF1, NCOA2, NR3C1, NUDT1, PRKCA, PTGS2, PTPN1, RARB, REL, ROR2, SGK1, SIPA1L2, SMOX, SPDYE1, STAT1, STK4, TACSTD2, TFDP2, TIMP3, TM4SF1, TMSB10, TSPO, TXNRD1, VEGFA, VIPR1, WFDC2 (PMID 12377990)
- ALS2CL, BATF, CRISPLD2, DDIT4, DDX24, DHX37, DISC1, DKC1, DNAI3, DPP9, ESPN, FAM32A, FLVCR2, FOSL2, FREM2, KRT20, KSR2, LMO2, LRRC15, LRRC23, MAPRE2, MCOLN2, MTMR6, MYBBP1A, NAT10, NIN, NOP16, NOP2, OSBPL2, PCBP3, PITPNM2, PLEC, PSPC1, PYGL, RIN1, RIPOR1, RIPOR3, RRP12, RUNX1, RUNX2, SAMD12, SFT2D2, SLC27A2, STRBP, TMEM45B, TMTC2, TPCN1, TRAFD1, TRIM13, TRUB2, TSPEAR, UBE2G2, USP3, XPO6, ZNF490, ZPR1 (PMID 22903824)
- AADAC, ACADVL, ACSL6, ACY1, ALDH1B1, ANPEP, AP1S2, APOC1, AQP3, ATP5MC1, BDKRB2, C5, CNN1, CYB5A, CYP19A1, EMP2, ETFB, F11, FLNA, GCLM, HCAR3, ID2, IL1R2, KCNJ6, KRT17, LARS2, LGALS3, MAP3K8, MAT1A, MBL2, MECOM, MT1F, MT1H, MT2A, NEDD9, PTGDR2, QARS1, SASH1, SLC23A2, SLC7A5, SMARCD1, SORL1, XYLT2, SRSF5, TBC1D1, TMEFF1, UNC45A, ZBTB38 (PMID 11489354)
- BCR, CAMLG, CASP1, CASP4, CCNB2, CD63, EIF4G3, ELF4, FLT1, FST, FUT4, GPR37, GZMA, IL6ST, IQGAP1, ITGB3, ITGB6, ITPR1, KRAS, LBR, LCK, LMO7, LPXN, MAPK7, MATN2, MPG, MXD1, NFKBIA, NOS2, NOS3, PDCD2, PLA2G1B, PRDX4, PRKCB, PRKCZ, RBL1, SEMA3E, SERPINE1, SLC14A1, SOS1, SULT2B1, TNFRSF8, TNNC1 (PMID 11007951)
- ADAM11, ADGRB2, ARL4C, BEND7, BOC, CCR1, CD27, CD93, CFAP161, CLCN2, CLNK, FGFR2, FOSB, FSCN2, GRIN2D, HIC1, KIF5A, MAP6, MTFR2, MTSS2, MYO6, NMUR1, PACSIN3, RND2, SATB2, SFN, SHF, SHISA3, SHISA4, SLC24A3, SLC35G5, SNORA5A, STEAP4, TAS2R4, TMPRSS9 (PMID 27913140)
- ADCY6, CTNNB1, DNAJC11, FOXF2, GGT8P, GREM1, H3-4, HECW2, HERPUD2, HIPK2, ING5, KIAA1549, LRP4, LYPLA2P1, MED1, MED8, MEGF6, MGAM, MSH5, MTMR14, PCNX2, PELI2, RAB30, RAB38, RDH10, RNF215, SNAP23, SNORA3A, THBS1, TMEFF2, ZHX1, ZNF264, ZNF705G (PMID 29704546)
- ACTA1, AKR1B10P1, ANXA3, ATF3, CDC14C, DEPP1, EPPK1, ERRFI1, FGD4, GLRXP3, INAVA, ITGA1, KRT18P55, LRRC8A, MAFG, MAP3K6, MIR6775, MT1A, MT1B, MT1X, NBPF14, NR4A1, PALLD, PHLDA2, RALGAPA2, RASD1, RELB, SLC31A1, SLC35G2, SLC43A2, TESC, VMP1 (PMID 26238291)
- AREG, CHST6, DDX60, DHRS2, DLX2, EMP1, EREG, FUT2, GABBR2, IFI27, IFIT1, IFITM1, IRF7, IRF9, ISG15, ITGA10, ITGA2, KRT6A, MAFF, MME, NMI, PARP12, PHLDA1, PODXL, RRAD, SCD, SP100, SPRR3, TNFAIP3, TRIM14, UPP1 (PMID 16704738)
- ARPC5, CACNG4, CCND1, CDK1, CSNK1A1, DBF4, DCTPP1, DENND2B, ESPL1, GK, GSTA5, IGFBP4, KIF23, MCM3AP, MT1E, MTHFD2, MYBL2, NCAPH, OXCT1, PGRMC1, POC1A, POLD3, PTGES, SMTN, SOCS3, TAF12, TK1, UHRF1 (PMID 21496263)
- ACKR4, AIP, CA4, CLDN11, CYTL1, FBN1, FBN2, GREM2, HSP90B1, HTRA3, LYZ, MFAP5, MMP27, OR7D2, PTGES3, SLC1A2, TCN1, TNFAIP6, TNXB, TWIST2, UTS2, VCAN (PMID 21998131)
- CPEB2, CPT1A, CTNND2, CXCL12, DCAF6, DHCR24, ENPP2, FUT8, G0S2, IGF1R, IGFBP5, ITPK1, MAN1A1, MAP4K5, MAP6D1, ME1, NAV1, NRIP1, NUP35, PCYT1A, RCN1 (PMID 17555868)
- CDC25B, CTF1, DUSP4, ERV3-2, H2AC17, H2BC10, H2BC5, H2BC6, H3C10, HBB, HOXD10, KANSL1, MGAT5, PBRM1, PIK3R1, RNF213, RUNX1-IT1, SEC31B, SPTAN1, VPS37A (PMID 17101203)
- ADD3, ADORA2A, BCL6, CBLN2, CCNA2, CLYBL, CSK, FOXQ1, HSD17B7, KCNG1, MYLIP, PLPPR1, PTGFR, SPRY1, TOB1, VASN (PMID 21802500)
- FLG, FLG2, HRNR, LCE1C, LCE2A, LCE2B, LCE3A, LCE3E, RPTN, S100A12, S100A7, SPRR2A, SPRR2B (PMID 21835898)
- APCDD1, BMP6, CHRDL1, DKK2, FGF18, FGFBP2, GDF10, SFRP2, SHISA2, WNT16, WNT3, WNT7B (PMID 36370075)
- ACSL5, ALAS1, ALDH2, GPX3, IL17RB, MYOF, PCSK5, PLEKHF1, RPL5, SOCS2, TNFAIP2 (PMID 19692669)
- CYB561A3, DTL, GRIA3, KRTAP21-1, PNMA2, SCN1A, SLC7A11, STON2, TRPV6, UBE2U (PMID 26159488)
- AGR2, CEACAM6, DDX21, HSP90AA1, ODC1, SLC20A1, TFRC, ZKSCAN4 (PMID 18061397)
- CADM1, ELP3, JUN, NAMPT, PDK4, PPP1R15A, STC2, TBX3 (PMID 16697128)
- DNAAF9, DRD1, KCNN4, PCDH8, RAP2A, SPTBN1, TCF7L2, TFAP2A (PMID 19901195)
- BCL2, C1QA, C1QC, EGF, GSN, IDE, IL10 (PMID 20044593)
- CCN1, CDKN1A, GSTP1, IGF2, IGFBP1, NPC1, SOX9 (PMID 15056799)
- CSF3, CXCL1, CXCL10, CXCL11, IL15, IL5, LTB (PMID 28351761)
- UGT1A1, UGT1A10, UGT1A3, UGT1A4, UGT1A5, UGT1A7, UGT1A8 (PMID 16155002)
- ASB2, CXCR5, GPR68, RASAL1, SEMA6B, SLC16A6 (PMID 20064835)
- ADGRF1, ANGPTL4, ANXA10, HAS3, PDGFA (PMID 23625689)
- CCNG2, GPRC5C, PROX1, SYCP2, CDC50A (PMID 19574409)
- ALPL, NANOG, SALL4, SOX2 (PMID 30203000)
- CYP2W1, TGM1, TGM3, TGM5 (PMID 16985168)
- DLL1, LXN, SLC3A2, TRIM16 (PMID 17517823)
- NCOR2, RPLP1, TUBA1C, TUBB4B (PMID 21807756)
- CEBPA, LPL, SIRT3 (PMID 28011154)
- CYBA, ITGA5, TSP1 (PMID 16051281)
- EDNRB, FAM43A, IL24 (PMID 25445724)
- ALOX5AP, DNTTIP2 (PMID 18762178)
- BAD, MCL1 (PMID 17823287)
- CCL2, MUC5AC (PMID 19372248)
- CSF1, MMP2 (PMID 19147701)
- CXCL5, MMP12 (PMID 21441140)
- CYP2E1, CYP3A4 (PMID 23669205)
- DCT, TYR (PMID 20973933)
- ERBB2, ERBB3 (PMID 11162886)
- ESR1, FOXN4 (PMID 20348232)
- FOXP3, GZMB (PMID 27783946)
- ICAM1, NPTX1 (PMID 22262711)
- IDO1, IDO2 (PMID 18694728)
- IGFBP3, TGM2 (PMID 16480812)
- RARG, RXRA (PMID 15075337)
- TNFRSF9, TNFSF9 (PMID 14761676)
- UGT1A6, UGT1A9 (PMID 10220484)
- ABCB1 (PMID 16837569)
- ABCG2 (PMID 15917307)
- ACTA2 (PMID 27697457)
- AFP (PMID 16083274)
- AHR (PMID 11452142)
- AHRR (PMID 12655030)
- ARNT (PMID 12727795)
- CCL1 (PMID 16679317)
- CCL5 (PMID 12200463)
- CD55 (PMID 22553215)
- CEBPB (PMID 16263508)
- CHKA (PMID 29110037)
- CYP1A1 (PMID 10048154)
- CYP1A2 (PMID 11064004)
- CYP1B1 (PMID 10067811)
- CYP2S1 (PMID 22344700)
- EGLN1 (PMID 18072750)
- FGF21 (PMID 24769090)
- FGF9 (PMID 19358281)
- GCLC (PMID 19542225)
- HES1 (PMID 14722248)
- IL1B (PMID 10198199)
- IL33 (PMID 37545493)
- IL6 (PMID 18617548)
- ITGB7 (PMID 18089838)
- KLF9 (PMID 35172007)
- LHX4 (PMID 34520756)
- MDM2 (PMID 19578757)
- MIR335 (PMID 22034498)
- MMP3 (PMID 20865247)
- NCF1 (PMID 19559082)
- NQO1 (PMID 10535757)
- PAEP (PMID 15886252)
- PGR (PMID 15570619)
- PLA2G4A (PMID 18938131)
- PON1 (PMID 26434531)
- POU5F1 (PMID 22132214)
- PTPN6 (PMID 27546522)
- SERPINB2 (PMID 11281733)
- SOD1 (PMID 11589571)
- STMN1 (PMID 20385220)
- TERT (PMID 16327978)
- TGFA (PMID 11309286)
- TGFB1 (PMID 27519288)
- TGFB3 (PMID 7755487)
- TGOLN2 (PMID 23397585)
- TIPARP (PMID 17968679)
- TIPARP-AS1 (PMID 29274782)
- TNF (PMID 15531779)
- UBE2L3 (PMID 29274324)
- VIM (PMID 22902829)

The compound results in decreased expression of mRNA:
- AASS, ABCD2, ABCG5, ABCG8, ABHD6, ABI3BP, ABTB3, ACADL, ACADSB, ACSL1, ACSL5, ACSS2, ACTR3B, ADAMTSL4, ADAT2, ADGRA3, ADGRL2, ADH1B, ADH1C, ADH6, ADRA1A, AFM, AFP, AGTR1, AIRIM, AKIRIN1, ALDOB, ALDOC, ALMS1, ALPK2, AMDHD1, AMY2B, ANG, ANKRD1, ANTXR1, ANXA10, APBB1IP, APCS, APMAP, APRG1, AQP9, AR, ARG1, ARG2, ARHGAP11A, ARHGAP18, ARHGAP19, ARHGAP44, ARRB1, ARRDC2, ART4, ASAP2, ASB9, ASNS, ASRGL1, ATAD2, ATAD2B, ATP2B1, ATP8A1, BAAT, BCAT1, BCL7A, BCO2, BHLHE40, BLNK, BPIFB2, BRIP1, BRIX1, BTNL8, C1orf198, C1orf226, C2orf69, MISO1, C4BPA, C6, CACNB2, CALML4, CASD1, CBS, CCDC142, CCDC15, CCDC18, CCDC77, CCDC88C, CCNJ, CDC7, CDCA7, CDK17, CEBPA, CEBPG, CEP83, CFHR2, CGNL1, CHN2, CHST15, CIDEC, CIP2A, COBLL1, COL21A1, COL2A1, COLGALT2, COTL1, CPB2, CPEB3, CPED1, CPS1, CPVL, CRACD, CRLF1, CRY1, CRYBG1, CSTA, CTH, CTHRC1, CTPS1, CXADR, CXCL10, CXCL13, CYP2C8, CYP2E1, CYP4X1, CYP7A1, CYP8B1, DAB2, DBF4, DCAF17, DCBLD1, DDAH1, DDC, DDIT4, DDX21, DEPDC1, DFFB, DGAT2, DIO1, DIP2B, DKC1, DKK1, DLK1, DMGDH, DMXL2, DNASE1L3, DNMT3B, DOK6, DSCC1, DSN1, DUSP6, E2F8, ECT2, EDNRB (PMID 20106945)
- EEF1AKMT2, EEF1E1, EHHADH, EIF3J, ELMO1, ELOVL6, ELP1, EML4, ENPP1, ENPP2, EPB41L2, EPHA2, ERMP1, ERP27, ETNK2, F2RL1, FABP4, FADS1, FAM117A, FAM234B, FAN1, FAT1, FBXO32, FCHSD2, FDPS, FGD6, FKBP14, FMO2, FMO3, FMO5, FNIP2, FOXA3, FOXN3, FOXQ1, FREM1, FST, GARS1, GAS2, GATM, GBA3, GCAT, GDPD5, GEMIN2, GK, GLDN, GLIS2, GLS2, GLUD1, GLYAT, GMDS, GNL3, GNMT, GOLGA8A, GOT1, GPD1, GPM6B, GPR88, GPT2, GRB7, GRPEL2, GSAP, GSE1, GSTA1, GSTO2, GXYLT1, GYS2, HAO2, HELLS, HELZ, HEPACAM, HIP1, HJV, HKDC1, HLF, HMGCS1, HMGCS2, HNF4G, HNRNPA3, HNRNPH3, HOMER1, HOOK1, HOXD1, HPR, HSD17B6, HSPA13, HSPA4L, IARS1, IL1RN, IL22RA1, IMPA2, IMPACT, INHBB, INPP4B, INTU, IP6K3, IRX3, ITGA10, ITIH2, ITPKA, ITPR2, IVNS1ABP, JMY, KANK4, KBTBD6, KBTBD8, KCNB1, KCNJ10, KCNJ16, KCNJ2, KDM2B, KDM7A, KDR, KIAA0040, KIF14, KIF15, KISS1R, KLHL14, KLHL2, KLHL23, KLHL4, KNG1, KPNA5, KRT19, KRT23, LAMB1, LAPTM5, LARS1, LGALS2, LGALS8, LIFR, LIG3, LILRB1, LIN28B, LINC00261, LMO4, LNX2, LOX, LPAR6, LPIN1, LPL, LRIG1, LRP6, LRP8, LSS, LYAR, LYRM7, LYSMD2, MAL2, MAML2, MAMLD1 (PMID 20106945)
- MANSC1, MAOA, MAP3K7CL, MAP4K3, MAP4K4, MAPK6, MARS1, MARS2, MASTL, MATN3, MCF2, MERTK, METTL21A, MFSD2A, MICU3, MID1IP1, MIXL1, MND1, MNS1, MOGAT1, MRPL19, MRPL50, MT1G, MTFR1, MTHFD1L, MTHFD2, MTHFD2L, MVD, MYO1E, MZT1, NADK2, NCOA3, NDUFAB1, NEB, NEIL3, NEK3, NET1, NGFR, NID1, NLK, NOC3L, NPM3, NR0B2, NT5E, NTAQ1, NUAK1, NUDT16, OAF, OIP5, OSBPL1A, P4HA1, PABPC1L, PAH, PAQR3, PAQR9, PBLD, PCDHB7, PCK2, PCOLCE2, PCSK9, PCYOX1L, PDE4D, PDE8B, PDE9A, PDGFRB, PDGFRL, PDP2, PDZK1IP1, PEG10, PGAP1, PGF, PGLYRP2, PHGDH, PHYHD1, PIAS1, PIF1, PIK3R1, PIM3, PKD2, PKLR, PKP4, PLCXD3, PLD1, PLEKHA7, PLG, PLLP, PLP1, PLPPR1, PLSCR4, PLXNA2, PM20D2, PNN, PNPLA3, PNPT1, PNRC2, POGLUT2, POLE2, PON1, POU2AF1, PPARGC1A, PPAT, PPIF, PPL, PPM1H, PPM1K, PPP1R1A, PPP1R3B, PRKAB2, PRODH, PRPF39, PRUNE2, PSAT1, PSD3, PSPH, PSRC1, PWWP3B, PXYLP1, QPCT, RAI2, RAPGEF4, RAPGEF5, RAVER2, RCN2, RDH16, RDH5, RECK, RFTN1, RFXAP, RGCC, RHOBTB3, RIOK1, RIPOR2, RNASE4, RNF138, RNF144A, RNF145, RNF166, RORC, ROS1, RPGRIP1L, RPIA, RPL27A, RPS6KA3, RRS1, S1PR1, SASS6, SATB2, SCD, SCGN, SCLY (PMID 20106945)
- SCMH1, SCN1A, SCN9A, SDHAF3, SDS, SEC11C, SELENBP1, SERPINA4, SESN1, SESN3, SGK1, SH2D4A, SH3D19, SH3GL2, SH3PXD2A, SHCBP1, SHMT1, SHMT2, SKA1, SKP2, SLC17A2, SLC17A4, SLC17A9, SLC18B1, SLC1A2, SLC22A1, SLC22A3, SLC25A33, SLC26A3, SLC26A6, SLC38A11, SLC43A1, SLC4A7, SLC51B, SLC5A9, SLC6A14, SLCO4C1, SLF1, SMIM3, SMOC1, SMPDL3A, SNHG1, SNHG8, SNX5, SOAT2, SOWAHC, SOX9, SP5, SPARCL1, SPIN3, SPRY1, SPRY4, SPTLC3, SPTSSA, SREBF1, SSUH2, ST6GAL1, STIL, STK39, STRBP, STRIP2, STYX, SULT1C2, SUSD3, TAF1A, TAF5, TAF9B, TAFA4, TANC1, TARBP1, TASOR2, TBC1D31, TCEA3, TCEAL3, TDO2, TET1, TFPI, TGFBR3, THRSP, TMA16, TMC6, TMC7, TMEM168, TMEM178A, TMEM268, TMEM97, TMT1A, TNFRSF19, TNFSF4, TNS2, TOMM20, TRAP1, TRHDE, TRIB3, TRIM24, TRMT11, TSEN15, TSPAN7, TTC39B, TUBB1, TUBE1, TWNK, TXNDC16, TYW3, U2SURP, UBE3D, UBR5, UGT2B4, UNC5CL, UPB1, UPF3B, UPP1, USP53, USP54, UTP15, UTRN, VAV3, VCAN, WDHD1, WDR35, WNT5A, XPO4, XPOT, ZFAND1, ZFP69B, ZNF248, ZNF30, ZNF385B, ZNF566, ZNF620, ZNF652, ZNF711, ZRANB3 (PMID 20106945)
- ABCA12, ACKR3, ADGRG6, ADIPOR2, AKR1C1, AKR1C2, AKR1C3, ALCAM, ALDH4A1, AMIGO2, ARHGEF26, ASCL1, ATRNL1, BCAM, BDKRB2, BIK, BMERB1, BMP7, BRINP2, BST2, C1S, C3, CA11, CA2, CACNG4, CADPS2, CAMTA2, CAV1, CAV2, CCN5, CDH11, CDV3, CEACAM1, CELSR2, CFB, CITED2, CLGN, CLU, CP, CPE, CROT, CTNND2, CTSD, CYP26B1, DEPTOR, DLC1, DNAAF1, DNAJC12, DRAM1, EFHD1, ELAPOR1, ERBB4, ETS2, ETV5, FAM110B, FAM149A, FHL1, FILIP1L, FN1, FOLR1, FOS, FYN, GAL, GEM, GFRA1, GHR, GJA1, GLRA3, GOLM1, GPNMB, GPR87, GRB14, HEBP1, HEG1, HERC5, HERC6, HHIPL2, HLA-A, HLA-B, HLA-C, HLA-F, HOPX, HPGD, IFI27, IFI44L, IFI6, IFIH1, IFIT3, IFIT5, IFITM1, IGF2, IGFBP2, IGSF1, IL24, IL27RA, INAVA, INHBE, IRF7, ISG20, ITGA2, JAG1, JAK2, KCNJ8, KLK11, KRT6B, LAMA3, LAMP3, LDLRAD4, LDOC1, LIN7A, LOXL1, LXN, LYN, MAFF, MAP3K5, MATN2, MB, MCCC2, MGP, MITF, MME, MT1F, MT1HL1, MT1X, MUC5B, MYB, NAV2, NCOA1, NPAS3, NPY5R, OAS1, OAS2, OAS3, OASL, OSMR, PAPSS2, PCDH8, PCP4, PGR, PIP5K1B, PISD, PLAT, PLAUR, PLSCR1, PMP22, PPM1E, PPP1R3C, PRKAR2B, PRKCA, PROCR (PMID 19619570)
- PROS1, PRSS23, PSCA, PSMB8, PSMB9, PTGES, PTPRE, QKI, RARA, RASGRP1, RBBP8, RBL2, REEP1, RPRM, S100A2, SDC2, SELENOP, SEMA3B, SERPINA1, SERPINA3, SERPINE2, SGCG, SIAH2, SLC24A3, SLC26A2, SLPI, SOX3, SP100, SPAG4, SPOCK1, STAT1, STUM, SYBU, TACC1, TBC1D1, TBC1D9, TCIM, TENM3, TFPI2, TGM2, THBS1, TIMP3, TMEM45A, TMPRSS3, TNFRSF21, TNIK, TRAM2, TRGC1, TRGC2, TRIM14, TTC12, TXNIP, UGDH, UGT2B15, UGT2B17, USP18, ZBTB10, ZNF365 (PMID 19619570)
- ACACA, ACOX2, AKR1D1, AMZ2P1, ANGPTL8, AP1M2, ARL4D, ATP7B, ATPAF1, AUNIP, C11orf96, C15orf61, C17orf75, CCDC138, CCDC34, CCDC69, CDC25A, CDC45, CDC6, CDR2, CENPV, CLDN1, COQ3, CPN1, CTDSPL, CTU2, TXLNGY, DCP2, DDX10, DEPDC1B, DEPP1, DKK4, DTL, ENO3, EOGT, EPN3, ESCO2, ETNPPL, EXOSC8, FGFBP3, FGFR1, FOCAD, FOXA1, FSCN1, GTPBP4, GUSBP11, HPX, HSCB, HTATSF1, IBTK, ICAM4, ICE1, IER3, IGDCC4, IGFBP3, IPO5, ISM1, ITIH1, KCNE3, KIF11, KLK6, LGALSL, LINC00326, LPCAT2, LRPPRC, LRRC8D, LRRCC1, MRTO4, MTARC1, MYO5C, NAA25, NANOS1, ASPNAT, NFIA, NUF2, NUP35, ORC3, ORM2, PAK1IP1, PALS2, PDE7A, PIGA, PIK3CB, PLD6, PLEKHB1, POLE3, POLR3E, POU2AF3, PPP6R2, PSTPIP1, RAD51AP1, RGN, RHBDL2, RRP15, SAA4, SCML2, SKIDA1, SLC2A3P1, SLC30A10, SLC35F2, SLC7A1, SLC7A11, SOCS1, SPTY2D1, U2SURP, SRFBP1, SRM, SYNE4, SYNJ2, TIMM8A, TMEM178A, TMEM68, TMEM86B, TRIB1, UCK2, UNG, VPS36, ZBTB35, ZNF37BP, ZNF605 (PMID 21632981)
- AGPS, AHSA2P, ALDH6A1, AP1S2, APOOL, ARL14EP, B3GNT5, BACH1, BCCIP, BCL2L13, BST1, CD36, CD86, CEBPD, CERS6, CLEC4E, CLPX, CNIH1, COG6, COMMD10, CSGALNACT2, CTBP2, CTSC, CXCL8, CYBRD1, CYP1B1, DENR, DNAJC10, DR1, ECHDC1, ENPP4, ENTPD1, EVI2A, FAM3C, FUNDC1, FXR1, GBP5, GCA, GLIPR1, GOLIM4, GPR160, HHEX, HIRA, HLA-DRB4, HMGCR, IGFBP7, IL13RA1, INTS12, KANK1, KCTD18, KLHL8, KLRF1, LACTB2, LPGAT1, MAGOH, MED30, MGST1, MITD1, MRPS30, MXD1, NCF1B, NFIL3, NIPSNAP3A, NMRK1, OLIG1, PACC1, PCSK5, PGGT1B, PGM2, PLCB1, PMAIP1, PMS1, POC1B, PRXL2A, PTEN, PXK, RCSD1, RGS2, RNF144B, RNFT1, S100B, SCLT1, SDHD, SETD9, SHPRH, SLC35A5, SMC1A, SOCS5, STARD3NL, STX11, SYDE2, TAX1BP1, TCTN2, TEP1, TFAM, TJP2, TLR1, TMEM167A, TMEM209, TNKS2, UBE2V2, UGCG, VEZT, VNN2, WDSUB1, WLS, ZBTB41, ZNF326, NOAZFP, ZNF680 (PMID 17101203)
- ADAMTS1, AGPAT1, AGPAT3, AGPAT5, AIFM1, ANXA8L1, ASAH1, ATP5F1A, ATP5F1C, ATP6V0E1, ATP6V1C1, BACE2, BLVRA, BPGM, CASP3, CASP9, CD151, CLN5, COL7A1, COX11, COX15, COX7A2L, CXCL14, DMAP1, DSC3, DSG2, DST, ENO1, F2R, FGFR2, GAPDH, GBP1, GLRX2, GPI, GSR, HK1, IFNK, IGF1R, IGFL1, IL20RA, ITGA3, ITGA6, ITGB6, KDSR, KLK1, KRT15, KRT77, LDHA, LGR4, LMAN1, LRIG3, LTBP1, MSRB2, NAT9, NDUFA12, NDUFA8, NDUFAF1, NDUFB5, NDUFC1, NDUFS1, NDUFS2, NDUFS3, NRG1, NSMAF, NVL, PCBD1, PEBP1, PFKM, PGK1, PGM1, PKM, PLIN3, PNPLA4, PPHLN1, PRDX3, PSORS1C3, RBL1, RPS6KA6, S1PR5, SDHC, SH3YL1, SLC2A1, SLC39A1, TP63, TPI1, TXNRD3, UQCRB, UQCRFS1 (PMID 23152189)
- ADAM22, ADAM29, AKAP13, ALX4, ARVCF, ATF5, BARX2, BEST2, BMP8A, CCL7, COL4A3, COPE, COX10, CSH2, DLGAP1, DOC2B, DYRK1A, EDN3, EGR2, EHBP1L1, FAM66D, FGF1, FOXC2, FZR1, GABRD, GAD1, GBA1, GPR153, GPR37, GYPB, HAND2, HCG4B, HRH3, ID4, IMPG1, KCNJ5, KLHL35, KLK15, KMT2B, KRT2, KRT84, LAMB3, LPAR2, MAPRE3, MFAP4, MOG, MTUS1, NMUR1, PCDH7, PDPN, PDXDC2P-NPIPB14P, PEX11A, PHLDA1, PKD2L1, PLAC1, PLCH1, POU4F3, PRG4, PRKG1, PRM1, RARRES1, SERPINB3, SLC2A4, SLC68A1, SPP2, SSX5, STARD13, TAAR5, TEF, TENM1, TRIB2, TSBP1, USP29, WIF1, ZBTB33, ZNF208, ZNF532, ZNF750 (PMID 21296121)
- AKAP5, AKAP6, ALOX5AP, AMHR2, ANK2, AVIL, AVPR1A, BBOX1, BDH1, CALB1, CD3E, CD47, CSNK1D, CYCS, DAG1, DCN, DEGS1, DNAJB5, ENDOG, EPYC, EXT2, F12, FASLG, FGL2, FRK, FZD7, GAS1, GSK3B, HTATIP2, IFT27, MAN2A1, MDK, MNX1, MSH3, NEK2, NEK4, NKX3-2, NPY1R, NRGN, PAX3, PI4KA, PIGC, PIGH, PIGK, PIK3C3, PIK3CG, PLN, PLPP3, PPP3CB, PRKAB1, S100A12, S100A4, S100A7, SIRPA, STK3, STX2, SULT1E1, SUPT4H1, THBD, THY1, TNFSF10, TNFSF11, TNFSF9, TUBGCP3, VAMP8, VAPB, VEGFD, VLDLR, VSNL1 (PMID 11007951)
- ASPM, AURKA, CDC20, CDCA3, CDK2, CENPA, CENPK, CENPU, CEP55, CHEK1, CKAP2L, DDIAS, DNASE2B, E2F2, E2F7, ERCC6L, EXO1, SACK1D, FBXO5, FEN1, GINS2, GRIK1, HMGB2, HMMR, KCNN2, KIF20B, MAD2L1, MCM10, MCM4, MCM7, MELK, MSMO1, NCAPG, NUSAP1, PBK, PCNA, PGAM1, PIMREG, PRIM1, RAD54L, REPS2, RFC3, RFC4, RFC5, RMI2, RRM2, RTN4, SGO1, SMC2, TM4SF1, TOP2A, TYMS, UBE2C, UHRF1, VRK1, ZWILCH, ZWINT (PMID 21802500)
- AGAP10P, AKT3, BTG3, CDPF1, CLDN4, CREB3L4, CRHR1, CRNDE, DAAM1, DBR1, EIF3CL, ERGIC2, EXO5, GADD45GIP1, GOLGA2P10, GYS1, H1-4, HOMER3, HSPB8, IL11, LETMD1, MAPK8IP2, MEIS3, MIR557, MIR877, NBEAL2, NEDD9, NR4A2, OSBP2, PMEPA1, PPIEL, PRKD2, PRR15L, ROBO3, SCARA3, SEPTIN2, SFMBT2, SLC43A2, SLC71A3P, ST13P7, TNC, TONSL, UBA3, WDR74, YY1P2, ZC3H12A, ZNF114, ZNF654 (PMID 29704546)
- ACOT7, ACSL3, AIF1, AKR1B1, APAF1, ARL6IP1, BMP4, BUD31, CALN1, CASP1, CCN2, CCT5, CD8A, CDKN1C, CEBPZ, DDX56, DOCK7, EIF5, ENC1, GALNT1, GBA2, GOT2, GRN, GRPEL1, HACD1, HNRNPH2, HYAL2, JCAD, LPAR1, M6PR, MCM3AP, MRPS7, NOTCH1, NR1H2, NTHL1, PCLAF, PODXL, PTPRA, SCAP, SEMA3C, STMN1, TIMP2, TNFRSF11B, TRAIP, UBR2 (PMID 19684285)
- ACSBG1, ACSM3, ALOX15B, AWAT1, CRAT, CYP4F2, CYP4F8, DNAH8, ELOVL3, FA2H, FABP7, FADS2, FAR2, HGD, HSD11B1, HSD3B1, INSIG1, LIMS3, MOGAT2, OLAH, PCK1, PECR, PM20D1, SEC14L4, SLC25A18, SLC27A2, SOAT1, STMN2, TCHH, TF, TMT1B, UBIAD1, UPK1A (PMID 21998131)
- ATP10A, DEMA1, CABYR, CACNB4, CATSPER2, CCDC171, CCNA2, CD300A, CHRM4, COL15A1, DUSP15, FPR2, GREM1, HEY2, HUNK, KLC3, MCEMP1, MST1, NRTN, P2RY13, PEG3, PLEKHH2, PROKR1, SLC13A3, SLC16A14, SLC23A2, SPNS3, TMEM40, TSACC, UBE2QL1, XYLB, ZC3HAV1L (PMID 27913140)
- BAX, BCL2L1, BCL2L2, CASP8, CCNC, CCND1, CCNG1, CDKN1A, EGR1, EPHX2, GSTM3, HMOX2, HSF1, HSP90AA1, HSPA5, HSPA9, IL18, IL1A, MDM2, MT1A, MT1H, MT2A, SOD2, XRCC1 (PMID 16039398)
- ACSL4, APOC3, BCL6, C1QTNF6, CLDN19, CSNK2A2, DLX4, EPOR, ERBB2, FAM151A, PLPPR1, NOL4L, PDGFA, PIK3C2B, PLEKHG3, REEP6, SMLR1, SPON2, TMED6, UGT2B11, ZFX, ZNF646 (PMID 26238291)
- ACY1, CDH1, CRABP1, CRYZ, DUSP1, DUSP5, EFEMP1, ELOA, EPS15, GLRX, HSPA2, IFIT1, ISG15, KIF22, KLF4, MCM5, MX1, ODC1, PDK4, S100P, VTN (PMID 12377990)
- ACOT12, DLEU2L, DNAJC15, FABP1, G6PC1, GZMK, LEAP2, MCTP1, MFSD2A, MRC1, OR10R2, OR7E18P, PLGLA, RASGEF1B, SLC16A12, SLC38A4, SULT2A1 (PMID 26159488)
- C5, CCT4, CCT8, CDK1, E2F1, EIF4E, ELOC, GTF2H3, HSBP1, HSPD1, HSPH1, ITGB1, MGST2, RABGGTB, SEC61G, SLC2A2, TCF12 (PMID 15056799)
- ADH1A, ADH4, CS, ESS2, FGA, FGG, HAL, MYCL, OMA1, PID1, RCL1, SERPINA7, SLC22A15, SPARC, VPS72 (PMID 11489354)
- AGR3, CALCR, CCDC6, CXCL12, CXCR4, EGR3, LMBR1, MAFB, MYBL1, NR5A2, RAB31 (PMID 17517823)
- ADGRG2, CUX2, DEFB1, FGGY, KMO, MARCKS, NR1H4, PFKFB1, SLC27A3, TMOD1 (PMID 19692669)
- ERBB3, MIR18A, MIR193B, MIR222, MIR3613, MIR615, MTCO1P12, STAR (PMID 30096437)
- ABCB11, POU2F1, SLC10A1, SLC22A7, SLCO1B3, SLCO2B1 (PMID 16837569)
- ADA, COL4A6, IGFBP4, RHOBTB1, SLC1A1, SVIL (PMID 19901195)
- CYP2C18, CYP2C19, CYP2C9, CYP3A4, CYP4B1, KRT10 (PMID 16985168)
- GLDC, GSTA2, NUDT3, OAT, PDZK1, SCAMP1 (PMID 18061397)
- GREB1, JAK1, MSMB, RERG, SORL1, TBL1XR1 (PMID 19574409)
- DVL1, GDF15, WNT2, WNT2B, WNT5 (PMID 36370075)
- LRRFIP2, MICAL2, PSG5, RET, TRIM36 (PMID 22903824)
- ADIPOQ, ADRB2, AGT, KLF15 (PMID 28011154)
- ADIRF, IFNA1, LRP3, SLC2A3 (PMID 16704738)
- AOX1, CYP2B6, CYP2B7P, UGT2B10 (PMID 23669205)
- CDKN2A, CDKN2B, TP53 (PMID 17070097)
- HERC1, STK40, TNFRSF25 (PMID 18762178)
- ADI1, OXTR (PMID 20044593)
- AXIN2, CFLAR (PMID 31536130)
- CADM1, ELP3 (PMID 16697128)
- CCL2, ZNF676 (PMID 23397585)
- CYP11A1, CYP19A1 (PMID 25697571)
- CYP2A6, NR1I2 (PMID 28571685)
- GATA3, TBX21 (PMID 27783946)
- ID1, ID3 (PMID 17257637)
- IL1B, VCAM1 (PMID 22262711)
- SLC47A1, SLCO1B1 (PMID 27450509)
- ACHE (PMID 23426015)
- AHR (PMID 10198199)
- ALB (PMID 16083274)
- ARNT (PMID 15075337)
- BRCA1 (PMID 22197621)
- CX3CL1 (PMID 28351761)
- CYP2U1 (PMID 20035023)
- EBF1 (PMID 29107001)
- ESR1 (PMID 12021401)
- IGFBP6 (PMID 18724896)
- IL2 (PMID 16696175)
- IL6 (PMID 16263508)
- KRT1 (PMID 9525283)
- MAPK14 (PMID 20702593)
- NPC1 (PMID 19131362)
- PDK2 (PMID 31520823)
- RLN2 (PMID 19416221)
- SCGB1A1 (PMID 19372248)
- SOX4 (PMID 22034498)
- TFF1 (PMID 31957441)
- TGFB2 (PMID 1447203)
- TGFB3 (PMID 9787404)

Compound: Tetrachlorodibenzodioxin (MeSH D013749)
